Pathway: 7-cyano-7-deazaguanine biosynthesis
Organism: Helicobacter pylori (strain HPAG1)

Class: Purine metabolism

Member: 7-cyano-7-deazaguanine synthase, gene queC (HPAG1_0622), UniProt Q1CTN3, EC 6.3.4.20
  7-carboxy-7-carbaguanine + NH4(+) + 2 ATP => 7-cyano-7-carbaguanine + 2 AMP + 2 diphosphate + 2 H(+) [RHEA:27982]
  7-carboxy-7-carbaguanine + ATP + H(+) => 7-carboxyadenylyl-7-carbaguanine + diphosphate [RHEA:85175]
  7-carboxyadenylyl-7-carbaguanine + NH4(+) => 7-amido-7-carbaguanine + AMP + 2 H(+) [RHEA:85179]
  7-amido-7-carbaguanine + ATP => 7-iminomethyladenylyl-7-carbaguanine + diphosphate [RHEA:85183]
  7-iminomethyladenylyl-7-carbaguanine => 7-cyano-7-carbaguanine + AMP + H(+) [RHEA:85187]
  Cofactors: Zn(2+)
  Function: Catalyzes the ATP-dependent conversion of 7-carboxy-7-deazaguanine (CDG) to 7-cyano-7-deazaguanine (preQ(0)).
  Evidence for the pathway: by sequence model
